A KEGG ortholog group

Functional classification:
- KEGG Orthology (KO) > Not Included in Pathway or Brite > Unclassified: genetic information processing > Replication and repair

The ortholog described above: putative DNA primase/helicase
KEGG ortholog K06919

Genes in model organisms:
- Mycobacterium tuberculosis H37Rv: Rv1582c

Cross-references:
- COG: COG3378 COG4643

References:
- Ziegelin G et al. Phage P4 alpha protein is multifunctional with origin recognition, helicase and primase activities. EMBO J 12:3703-8 (1993) PMID:8253092
